Caption: Transcription factors such as DREBs or AREBs might regulate the transcription of NAC genes by binding to stress-related cis-acting elements in the upstream promoter. The NTLs are released from RIP and RUP in response to ER stress. During RIP, activated NTLs are released from membrane by specific membrane-integrated proteases, such as calpain. During RUP, the NTLs are ubiquitinated and degraded by the 26S proteasome to maintain the protein stability. DREB, dehydration responsive element binding protein; AREB, ABA-responsive element binding protein; ER, endoplasmic reticulum; RIP, regulated intramembrane proteolysis; RUP, regulated ubiquitin/proteasome-dependent processing; NTL, NAC membrane-bound TF; KRP, KIP-related protein; H4: histone H4; FT, FLOWERING LOCUS T; ROS, reactive oxygen species.
Paper: Molecular Characterization and Expression Profiling of NAC Transcription Factors in Brachypodium distachyon L. Gengrui Zhu, et al. PLoS One. 2015;10(10):e0139794. PMC4596864, Fig 8
Pathway figure: Molecular Characterization and Expression Profiling of NAC Transcription Factors in Brachypodium distachyon L
